Kinetic measurements of one enzymatic reaction
Bacillus subtilis: acetate---CoA ligase (EC 6.2.1.1), acsA (P39062). Source: Aminoacyl-coenzyme A synthesis catalyzed by adenylation domains (PMID 17303131).
  - forward direction
  - forward direction; rate law Uncompetitive inhibition; recombinant; pH 7.5, 37 °C; concentration(Coenzyme A) 1e-05 to 0.04 M, Ki(Coenzyme A) 0.0017 M
  - forward direction; rate law Uncompetitive inhibition; recombinant; pH 8, 37 °C; Ki(Coenzyme A) 0.0019 M, concentration(Coenzyme A) 1e-05 to 0.04 M
Escherichia coli: acetate---CoA ligase (EC 6.2.1.1), acs (P27550). Source: The enzymic interconversion of acetate and acetyl-coenzyme A in Escherichia coli (PMID 21941).
  - forward direction; pH 8, 25 °C; Km(Coenzyme A) 0.0002 M, concentration(ATP) 0.0033 M, Vmax 1.667e-06 mol s^-1 g^-1, concentration(Acetate) 0.02 M
  - forward direction; pH 8, 25 °C; Vmax 1.667e-06 mol s^-1 g^-1, Km(ATP) 0.00015 M, concentration(Coenzyme A) 0.0003 M, concentration(Acetate) 0.02 M
  - forward direction; pH 8, 25 °C; concentration(ATP) 0.005 M, Km(Acetate) 0.0002 M, concentration(Coenzyme A) 0.0005 M
Escherichia coli: acetate---CoA ligase (EC 6.2.1.1), acs (Q8X5T5), acs (P27550), acs (Q8FAY8). Source: Acetylation of the chemotaxis response regulator CheY by acetyl-CoA synthetase purified from Escherichia coli (PMID 15327942).
  - forward direction; recombinant; pH 8, 35 °C; concentration(Acetate) 0 to 0.02 M, concentration(ATP) 0 to 0.01 M, Km(Coenzyme A) 0.00023 ± 9e-05 M, Km(ATP) 0.0008 ± 5e-05 M, Km(Acetate) 0.006 ± 0.0012 M, concentration(Coenzyme A) 0 to 0.001 M
Methanothermobacter thermautotrophicus: acetate---CoA ligase (EC 6.2.1.1). Source: Characterization of the Acyl Substrate Binding Pocket of Acetyl-CoA Synthetase (PMID 16981708).
  - forward direction; rate law Michaelis-Menten; recombinant; pH 7.5, 65 °C; Km(Acetate) 0.0035 ± 0.0001 M, kcat 65.4 ± 0.3 s^-1, kcat/Km(Acetate) 1.86e+04 ± 500 M^-1 s^-1, concentration(Acetate) 0.0007 to 0.035 M
  - forward direction
  - forward direction; rate law Michaelis-Menten; recombinant; pH 7.5, 65 °C; Km(ATP) 0.0033 ± 0.0002 M, concentration(ATP) 0.00066 to 0.033 M
  - forward direction; rate law Michaelis-Menten; recombinant; pH 7.5, 65 °C; Km(Coenzyme A) 0.00019 ± 3e-06 M, concentration(Coenzyme A) 3.8e-05 to 0.0019 M
Methanothrix thermoacetophila: acetate---CoA ligase (EC 6.2.1.1), acsA (A0B8F1). Source: Acetate activation in Methanosaeta thermophila: characterization of the key enzymes pyrophosphatase and acetyl-CoA synthetase (PMID 22927778).
  - forward direction; cofactor Mg2+; recombinant; pH 7.5, 55 °C; concentration(Mg2+) 0.005 M, Km(Acetate) 0.0004 M, Vmax 0.0003617 mol s^-1 g^-1, concentration(ATP) 0.0025 M, concentration(Coenzyme A) 0.001 M, concentration(Acetate) 0 to 0.02 M
  - forward direction; cofactor Mg2+; recombinant; pH 7.8, 55 °C; concentration(Acetate) 0.01 M, concentration(Mg2+) 0.001 M, Vmax 0.0004667 mol s^-1 g^-1, concentration(Coenzyme A) 0.00015 M, Km(ATP) 2e-05 M
  - forward direction; cofactor Mg2+; recombinant; pH 7.8, 55 °C; Km(Coenzyme A) 1.45e-05 M, concentration(Mg2+) 0.005 M, concentration(Acetate) 0.01 M, concentration(ATP) 0.004 M
  - forward direction; cofactor Mg2+
Ralstonia solanacearum: propionate---CoA ligase (EC 6.2.1.17), prpE (Q8XZ86). Source: Propionyl-coenzyme A synthetases of Ralstonia solanacearum and Salmonella choleraesuis display atypical kinetics (PMID 14706841).
  - forward direction; rate law Hill Cooperativity; recombinant; pH 8, 37 °C; concentration(ATP) 0.005 M, kcat/Km(Acetate) 3600 M^-1 s^-1, concentration(Coenzyme A) 0.0025 M, kcat 6.8 ± 0.06 s^-1, S_half(Acetate) 0.0019 ± 6e-05 M, Hill coefficient(Acetate) 0.96
Saccharomyces cerevisiae: acetate---CoA ligase (EC 6.2.1.1), ACS2 (P52910). Source: The two acetyl-coenzyme A synthetases of Saccharomyces cerevisiae differ with respect to kinetic properties and transcriptional regulation (PMID 8910545).
  - forward direction; rate law Michaelis-Menten; pH 7.7, 30 °C; concentration(Acetate) 0 to 0.1 M, Vmax 5.667e-06 ± 1.667e-07 mol s^-1 g^-1, concentration(Coenzyme A) 0.0002 M, concentration(ATP) 0.008 M, Km(Acetate) 0.0088 ± 0.0005 M
  - forward direction; rate law Michaelis-Menten; pH 7.7, 30 °C; concentration(Coenzyme A) 0.0002 M, concentration(ATP) 0 to 0.008 M, Vmax 5.667e-06 ± 1.667e-07 mol s^-1 g^-1, concentration(Acetate) 0.1 M, Km(ATP) 0.0013 ± 0.0001 M
Saccharomyces cerevisiae: acetate---CoA ligase (EC 6.2.1.1), ACS2 (P52910), ACS1 (Q01574). Source: The two acetyl-coenzyme A synthetases of Saccharomyces cerevisiae differ with respect to kinetic properties and transcriptional regulation (PMID 8910545).
  - forward direction; rate law Michaelis-Menten; pH 7.7, 30 °C; concentration(Coenzyme A) 0.0002 M, Vmax 2e-05 ± 1.667e-06 mol s^-1 g^-1, concentration(Acetate) 0 to 0.1 M, concentration(ATP) 0.008 M, Km(Acetate) 0.0006 ± 9e-05 M
Saccharomyces cerevisiae: acetate---CoA ligase (EC 6.2.1.1), ACS1 (Q01574). Source: The two acetyl-coenzyme A synthetases of Saccharomyces cerevisiae differ with respect to kinetic properties and transcriptional regulation (PMID 8910545).
  - forward direction; rate law Michaelis-Menten; pH 7.7, 30 °C; concentration(ATP) 0.008 M, Km(Acetate) 0.00032 ± 1e-05 M, concentration(Acetate) 0 to 0.1 M, Vmax 1.833e-05 ± 1.667e-07 mol s^-1 g^-1, concentration(Coenzyme A) 0.0002 M
  - forward direction; rate law Michaelis-Menten; pH 7.7, 30 °C; concentration(ATP) 0 to 0.008 M, Km(ATP) 0.0014 ± 0 M, Vmax 1.833e-05 ± 1.667e-07 mol s^-1 g^-1, concentration(Acetate) 0.1 M, concentration(Coenzyme A) 0.0002 M
Saccharomyces cerevisiae: acetate---CoA ligase (EC 6.2.1.1), ACS1 (Q01574), ACS2 (P52910). Source: Substrate specificity of acetyl coenzyme A synthetase (PMID 2884217).
  - forward direction; rate law Michaelis-Menten; pH 7.2, 22 °C; Km(Acetate) 0.000513 M, concentration(Acetate) 0.0001 to 0.1 M, concentration(Coenzyme A) 0.0006 M, concentration(ATP) 0.005 M, Vmax 8.334e-06 katal l^-1
Saccharomyces cerevisiae: acetate---CoA ligase (EC 6.2.1.1), ACS1 (Q01574), ACS2 (P52910). Source: The two acetyl-coenzyme A synthetases of Saccharomyces cerevisiae differ with respect to kinetic properties and transcriptional regulation (PMID 8910545).
  - forward direction; rate law Michaelis-Menten; pH 7.7, 30 °C; concentration(Coenzyme A) 0.0002 M, Km(ATP) 0.0011 ± 0.0001 M, Vmax 2e-05 ± 1.667e-06 mol s^-1 g^-1, concentration(Acetate) 0.1 M, concentration(ATP) 0 to 0.008 M
Salmonella enterica: acetate---CoA ligase (EC 6.2.1.1), acs (Q8ZKF6). Source: Biochemical and crystallographic analysis of substrate binding and conformational changes in acetyl-CoA synthetase (PMID 17497934).
  - forward direction
  - forward direction; recombinant; 37 °C; kcat/Km(ATP) 1.3e+06 ± 2e+05 M^-1 s^-1, concentration(Coenzyme A) 0.001 M, concentration(Acetate) 0.02 M, concentration(unknown compound) 5.2e-08 M, concentration(ATP) 5e-06 to 0.001 M, kcat 100.6 ± 2.6 s^-1, Km(ATP) 7.71e-05 ± 1.3e-05 M
  - forward direction; recombinant; 37 °C; Km(Coenzyme A) 5e-05 ± 4.5e-06 M, kcat/Km(Coenzyme A) 1.9e+06 ± 2e+05 M^-1 s^-1, concentration(Acetate) 0.02 M, concentration(unknown compound) 5.2e-08 M, concentration(Coenzyme A) 5e-05 to 0.0008 M, kcat 95.1 ± 1.9 s^-1, concentration(ATP) 0.0025 M
  - forward direction; recombinant; 37 °C; kcat 276.8 ± 21.4 s^-1, Km(Acetate) 0.006047 ± 0.001024 M, kcat/Km(Acetate) 4.5e+04 ± 8000 M^-1 s^-1, concentration(Acetate) 0.0005 to 0.005 M, concentration(Coenzyme A) 0.0015 M, concentration(ATP) 0.0025 M, concentration(unknown compound) 5e-09 M
Salmonella enterica: propionate---CoA ligase (EC 6.2.1.17). Source: Propionyl-coenzyme A synthetases of Ralstonia solanacearum and Salmonella choleraesuis display atypical kinetics (PMID 14706841).
  - forward direction; rate law Hill Cooperativity; recombinant; pH 7, 37 °C; Hill coefficient(Acetate) 0.98, concentration(Coenzyme A) 0.0025 M, concentration(ATP) 0.005 M, S_half(Acetate) 0.0019 ± 8e-05 M, kcat/Km(Acetate) 2500 M^-1 s^-1, kcat 4.8 ± 0.07 s^-1

Reaction: ATP + Coenzyme A + Acetate <-> Diphosphate + AMP + Acetyl-CoA (SABIO-RK)